Organism: Staphylococcus aureus (strain bovine RF122 / ET3-1)

Sub-pathway: D-glyceraldehyde 3-phosphate and glycerone phosphate from D-glucose
Step 2 of 4: Glucose-6-phosphate isomerase, gene pgi (SAB0830), UniProt Q2YWS3, EC 5.3.1.9
  alpha-D-glucose 6-phosphate = beta-D-fructose 6-phosphate [RHEA:11816]
  Location: Cytoplasm
  Function: Catalyzes the reversible isomerization of glucose-6-phosphate to fructose-6-phosphate.
  Evidence for the pathway: by sequence model
Step 3 of 4: ATP-dependent 6-phosphofructokinase, gene pfkA (SAB1557c), UniProt Q2YTE2, EC 2.7.1.11
  beta-D-fructose 6-phosphate + ATP = beta-D-fructose 1,6-bisphosphate + ADP + H(+) [RHEA:16109]
  Cofactors: Mg(2+)
  Regulation: Allosterically activated by ADP and other diphosphonucleosides, and allosterically inhibited by phosphoenolpyruvate.
  Location: Cytoplasm
  Evidence for the pathway: by sequence model
Step 4 of 4: Fructose-bisphosphate aldolase class 1, gene fda (SAB2479), UniProt Q2YWF3, EC 4.1.2.13
  beta-D-fructose 1,6-bisphosphate = D-glyceraldehyde 3-phosphate + dihydroxyacetone phosphate [RHEA:14729]
  Evidence for the pathway: by sequence model

Sub-pathway: D-glyceraldehyde 3-phosphate from glycerone phosphate
Step 1 of 1: Triosephosphate isomerase, gene tpiA (SAB0730), UniProt Q2YSF0, EC 5.3.1.1
  D-glyceraldehyde 3-phosphate = dihydroxyacetone phosphate [RHEA:18585]
  Location: Cytoplasm
  Function: Involved in the gluconeogenesis. Catalyzes stereospecifically the conversion of dihydroxyacetone phosphate (DHAP) to D-glyceraldehyde-3-phosphate (G3P).
  Evidence for the pathway: by sequence model

Sub-pathway: pyruvate from D-glyceraldehyde 3-phosphate
Step 2 of 5: Phosphoglycerate kinase, gene pgk (SAB0729), UniProt Q2YSF1, EC 2.7.2.3
  (2R)-3-phosphoglycerate + ATP = (2R)-3-phospho-glyceroyl phosphate + ADP [RHEA:14801]
  Location: Cytoplasm
  Evidence for the pathway: by sequence model
Step 3 of 5: 2,3-bisphosphoglycerate-dependent phosphoglycerate mutase, gene gpmA (SAB2296c), UniProt Q2YVZ6, EC 5.4.2.11
  (2R)-2-phosphoglycerate = (2R)-3-phosphoglycerate [RHEA:15901]
  Evidence for the pathway: by sequence model
Step 4 of 5: Enolase, gene eno (SAB0732), UniProt Q2YSE8, EC 4.2.1.11
  (2R)-2-phosphoglycerate = phosphoenolpyruvate + H2O [RHEA:10164]
  Cofactors: Mg(2+)
  Location: Cytoplasm. Secreted. Cell surface
  Function: Catalyzes the reversible conversion of 2-phosphoglycerate (2-PG) into phosphoenolpyruvate (PEP). It is essential for the degradation of carbohydrates via glycolysis.
  Evidence for the pathway: by sequence model
Step 5 of 5: Pyruvate kinase, gene pyk (SAB1556c), UniProt Q2YTE3, EC 2.7.1.40
  pyruvate + ATP = phosphoenolpyruvate + ADP + H(+) [RHEA:18157]
  Cofactors: Mg(2+), K(+)

Pathway: glycolysis (carbohydrate degradation) in Staphylococcus aureus (strain bovine RF122 / ET3-1).
